A glycan

Properties:
* Mass: 504.4
* Composition: (Gal)2 (Glc)1

The glycan described above: (Gal)2 (Glc)1
KEGG glycan G10181

Cross-references:
* CCSD
* GlyTouCan: G78242EN
* JCGGDB: JCGG-STR015213
